1-(11Z-eicosenoyl)-2-(9Z,12Z-octadecadienoyl)-sn-glycero-3-phosphoserine (cpd25236) in ModelSEED biochemistry

formula C44H79NO10P, charge -1, mass 813.0; SMILES CCCCC/C=C\C/C=C\CCCCCCCC(=O)O[C@H](COC(=O)CCCCCCCCC/C=C\CCCCCCCC)COP(=O)([O-])OC[C@H]([NH3+])C(=O)[O-]; InChIKey FCLNGSFLMPNUCH-UCOHOOIHSA-M

Synonyms: 1-(11Z-icosenoyl)-2-(9Z,12Z-octadecadienoyl)-sn-glycero-3-phosphoserine; 1-20:1-2-18:2-phosphatidylserine; 20:1-18:2-PS; phosphatidyl-L-serine (1-20:1-2-18:2)

MetaCyc CPD-8399

Formed in:
- H2O [inside] + ATP [inside] + 1-(11Z-eicosenoyl)-2-(9Z,12Z-octadecadienoyl)-sn-glycero-3-phosphoserine [inside] => ADP [inside] + Phosphate [inside] + H+ [inside] + 1-(11Z-eicosenoyl)-2-(9Z,12Z-octadecadienoyl)-sn-glycero-3-phosphoserine [outside] (rxn18327, EC 3.6.3.1)
- L-Serine + 1-(11Z-eicosenoyl)-2-(9Z,12Z-octadecadienoyl)-sn-glycero-3-phosphoethanolamine <=> Aminoethanol + 1-(11Z-eicosenoyl)-2-(9Z,12Z-octadecadienoyl)-sn-glycero-3-phosphoserine (rxn23687, EC 2.7.8.29)
Consumed in:
- H+ + 1-(11Z-eicosenoyl)-2-(9Z,12Z-octadecadienoyl)-sn-glycero-3-phosphoserine => CO2 + 1-(11Z-eicosenoyl)-2-(9Z,12Z-octadecadienoyl)-sn-glycero-3-phosphoethanolamine (rxn36970, EC 4.1.1.65)